TLR10
Type: protein
Organism: Homo sapiens
Identifier: Q9BXR5
Protein name: Toll-like receptor 10

Targets:
1. TLR10 is a component of TLR1-TLR10 toll-like receptor complex (complex). PMID 34180006
2. TLR10 is a component of TLR2-TLR10 toll-like receptor complex (complex). PMID 34180006